MNXR124058: ABC-type glycerol 3-phosphate transporter

Reaction: H(+) [side 1] + ADP [side 1] + a sn-glycero-3-phosphodiester [side 1] + phosphate [side 1] = ATP [side 1] + a sn-glycero-3-phosphodiester [side 2] + H2O [side 1]
Mass and charge balanced. Transport between compartments.
EC numbers: 7.6.2.10 (ABC-type glycerol 3-phosphate transporter)

The same reaction in each source database:
- MetaCyc TRANS-RXN0-573: ATP [inside] + an sn-glycerol 3-phosphate [outside] + H2O [inside] => ADP [inside] + an sn-glycerol 3-phosphate [inside] + phosphate [inside] + H+ [inside]
